Relations of Homo sapiens LINC02910 in Comparative Toxicogenomics Database, through Pathway Commons

LINC02910 is affected by 17beta-estradiol [PMID 31614463]; Arsenic [PMID 25304211]; S-(1,2-dichlorovinyl)-L-cysteine [PMID 35811015]; all-trans-retinoic acid [PMID 33167477]; benzo[a]pyrene [PMID 27901495]; lipopolysaccharide [PMID 35811015]; valproic acid [PMID 29154799].